Reaction: S-adenosyl-L-homocysteine (MNXM1102167) + Magnesium protoporphyrin IX monomethyl ester (MNXM148334) = S-adenosyl-L-methionine (MNXM1363767) + Magnesium protoporphyrin (MNXM732750)
Not balanced or not checked.

The same reaction in each source database:
- BiGG: S-Adenosyl-L-homocysteine + H+ + Magnesium protoporphyrin IX monomethyl ester = S-Adenosyl-L-methionine + Magnesium protoporphyrin
- BiGG: S-Adenosyl-L-methionine + Magnesium protoporphyrin = S-Adenosyl-L-homocysteine + Magnesium protoporphyrin IX monomethyl ester
- BiGG: S-Adenosyl-L-homocysteine + Magnesium protoporphyrin IX monomethyl ester = S-Adenosyl-L-methionine + Magnesium protoporphyrin

Names: S-adenosyl-L-methionine:Mg-protoporphyrin IX methyltransferase; S-adenosyl-L-methionine magnesium-protoporphyrin-IX O-methyltransferase

Source identifiers: BiGG MPMT, BiGG MPMT_h, BiGG MPOMT_1
MetaNetX MNXR101722
